# Cyanidin 3-O-sophoroside
KEGG compound C16306

Properties:
- Formula: C27H31O16
- Exact mass: 611.1612
- Mol weight: 611.52

Reactions:
- Cyanidin 3-O-glucoside + UDP-glucose <=> Cyanidin 3-O-sophoroside + UDP (R07878, EC 2.4.1.297)

Pathways:
- Anthocyanin biosynthesis (map00942)

Classification:
- Lipids > PK  Polyketides > PK12 Flavonoids > PK1201 Anthocyanidins
- Phytochemical compounds > Flavonoids > Flavonoids > Anthocyanidins and anthocyanins
- Glycosides > O-glycosides > Anthocyanin glycosides > Glycosylated cyanidin
- Dietary phytochemicals [br08012.html] > Flavonoids

Cross-references:
- PubChem: 47205614
- ChEBI: 80438
- LIPIDMAPS: LMPK12010115
- KNApSAcK: C00006658
- NIKKAJI: J735.618H
